MMP alpha-(1->4)-mannosyltransferase
EC 2.4.1.393
Class: Transferases > Glycosyltransferases > Hexosyltransferases
Systematic name: GDP-alpha-D-mannose:[3-O-methyl-alpha-D-mannosyl-(1->4)]n-3-O-methyl-alpha-D-mannose [(1->4)-alpha-D-mannosyl]transferase
Also called: manT (gene name)

## Reaction
GDP-alpha-D-mannose + [3-O-methyl-alpha-D-mannosyl-(1->4)]n-3-O-methyl-alpha-D-mannose = alpha-D-mannosyl-(1->4)-[3-O-methyl-alpha-D-mannosyl-(1->4)]n-3-O-methyl-alpha-D-mannose + GDP

## Substrates
GDP-alpha-D-mannose; [3-O-methyl-alpha-D-mannosyl-(1->4)]n-3-O-methyl-alpha-D-mannose

## Products
alpha-D-mannosyl-(1->4)-[3-O-methyl-alpha-D-mannosyl-(1->4)]n-3-O-methyl-alpha-D-mannose; GDP

## Comment
The enzyme, present in mycobacterial species that produce a 3-O-methylmannose polysaccharide (MMP), is involved in recycling and biosynthesis of the polymer. The enzyme has the highest activity with 3-O-methylated mannosides with 4-6 residues. The residue at the reducing end of the substrate is often dimethylated, with the second methyl group attached at the O-1 position.

## Orthologs
MMP alpha-(1->4)-mannosyltransferase (manT, K26815)

## History
EC 2.4.1.393 created 2023

## References
Maranha A et al. Self-recycling and partially conservative replication of mycobacterial methylmannose polysaccharides. Commun Biol 6:108 (2023) PMID:36707645
